Caption: Proposed sugar distribution mediated by glutamine-fructose-6-phosphate aminotransferase (GlmS) and glucosamine-6-phosphate deaminase (NagB). (A) In the presence of sugar (glucose) and amino sugar (GlcNAc), both sugars are incorporated into the cytoplasm and are distributed to cell wall synthesis and glycolysis by GlmS and NagB; (B) In the presence of glucose as a sole carbohydrate source, NagB expression is significantly suppressed to generate enough GlcN-6P for the cell wall biosynthesis pathway; (C) In the presence of GlcNAc as a sole carbohydrate source, GlmS expression is significantly suppressed to generate enough Fru-6P for glycolysis pathway. GlcNAc: N-acetylglucosamine; GlcNAc-6P: N-acetylglucosamine 6-phosphate; GlcN-6P: glucosamine-6-phosphate; Fru-6P: fructose 6-phosphate; glucose-6P: glucose 6-phosphate; NagA: N-acetylglucosamine 6-phosphate deacetylase; Pgi: glucose 6-phosphate isomerase.
Paper: Sugar Allocation to Metabolic Pathways is Tightly Regulated and Affects the Virulence of Streptococcus mutans. Miki Kawada-Matsuo, et al. Genes (Basel). 2017 Jan;8(1):11. PMC5295006, F3
Pathway figure: Proposed sugar distribution mediated by glutamine-fructose-6-phosphate aminotransferase (GlmS) and glucosamine-6-phosphate deaminase (NagB)
